# signal transducer and activator of transcription 1
Class: protein
Family: STAT transcription factors
Genes: human STAT1; mouse Stat1; rat Stat1

Ligands:
- ZDZ-553 (inhibitor, inhibition; pIC50 6.1; human; PMID 41589317)